Ligand: compound 13 [PMID: 34333981]
Type: synthetic organic

Targets:
AP2 associated kinase 1 [AAK1] (inhibitor, inhibition; pIC50 7.1; human; PMID 34333981)
BMP2 inducible kinase [BMP2K] (inhibitor, inhibition; pIC50 7.4; human; PMID 34333981)
serine/threonine kinase 16 [STK16] (inhibitor, inhibition; pIC50 7.1; human; PMID 34333981)
tyrosine kinase 2 [TYK2] (inhibitor, inhibition; pIC50 7.3; human; PMID 34333981)